Organism: Homo sapiens
Source: CollecTRI2
Regulator class: candidate transcription cofactor
Content: signed links from curated resources and from text mining of abstracts (ExTRI2); counts in brackets are statements of an increase or a decrease

Activated targets (5):
- MAPK8 (mitogen-activated protein kinase 8): ExTRI2; PMID 27551468
- PDK1 (pyruvate dehydrogenase kinase 1): ExTRI2; PMID 19010897
- PDK4 (pyruvate dehydrogenase kinase 4): ExTRI2; PMID 19010897
- PPARG (peroxisome proliferator activated receptor gamma): ExTRI2; PMID 27551468
- XDH (xanthine dehydrogenase): ExTRI2 (3 up, 0 down); PMID 22245780

Repressed targets (4):
- UCP1 (uncoupling protein 1): ExTRI2 (2 up, 3 down); PMID 12910269, 31563853, 27923808, 34893937
- CIDEC (cell death inducing DFFA like effector c): ExTRI2; PMID 19843876
- HIF1A (hypoxia inducible factor 1 subunit alpha): ExTRI2; PMID 27551468
- TNF (tumor necrosis factor): ExTRI2; PMID 15919794

Regulator: CIDEA (cell death inducing DFFA like effector a)
